carbomycin (cpd24105) in ModelSEED biochemistry

formula C42H68NO16, charge 1, mass 841.0; SMILES CO[C@@H]1[C@@H](O[C@@H]2O[C@H](C)[C@H](O[C@H]3C[C@@](C)(O)[C@@H](OC(=O)CC(C)C)[C@H](C)O3)[C@H]([NH+](C)C)[C@H]2O)[C@@H](CC=O)C[C@@H](C)C(=O)/C=C/C2OC2C[C@@H](C)OC(=O)C[C@H]1OC(C)=O; InChIKey FQVHOULQCKDUCY-GCXOOQFVSA-O

MetaCyc CPD-13950

Formed in:
- H2O [inside] + ATP [inside] + carbomycin [inside] => ADP [inside] + Phosphate [inside] + H+ [inside] + carbomycin [outside] (rxn18783, EC 3.6.3.44)